phosphatidylethanolamine biosynthesis III

Organism: Arabidopsis thaliana
Source: AraCyc 15.0

Reactions in order:
1. a 3-O-sn-phosphatidyl-L-serine + ethanolamine <=> an L-1-phosphatidylethanolamine + L-serine (EC 2.7.8.29; RXN-1382)
   no enzyme is linked to this step in the database

Identifier: PWY-6273
Pathway class: Phosphatidylethanolamine Biosynthesis
Evidence: experimental
References: PMID 17449644

Summary:
Phospholipids are the major structural components of biological membranes in plants, animals, and yeasts. In plants, phospholipids predominate extra-chloroplast membranes including the plasma membrane, mitochondria membrane, endoplasmic reticulum, and microsomal membrane, with phosphatidylcholine and phosphatidylethanolamine being the major constituents. Phospholipids are mostly synthesized in the endoplasmic reticulum membrane. Once synthesized, they are transported to other phospholipid containing membranes.

At least three different pathways contribute to the biosynthesis of an L-1-phosphatidylethanolamine in plants: The decarboxylation pathway (phosphatidylethanolamine biosynthesis I), the O-phosphoethanolamine transfer pathway (phosphatidylethanolamine biosynthesis II), and the base (head group) exchange pathway (phosphatidylethanolamine biosynthesis III). The phosphoethanolamine transfer pathway is believed to be the major pathway in plants.
